Category: Hepatoblastoma Caused By Somatic Mutation
Organism: Homo sapiens
Source: DisGeNet, disease

Members (5):
1. AXIN1, CDKN3, MET, MTUS1, PIK3CA